PMS2: pathway-derived functional interactions
Reactome functional interaction network. Organism: Homo sapiens.

PMS2 acts on [catalysis, shared input] RPA1, RPA2, RPA3.
PMS2 is acted on by [expression control] MYC.
PMS2 is functionally linked, without direction, to [same complex, shared input] EXO1, MLH1, MSH2, MSH3, MSH6, PCNA.